Organism: Thermotoga petrophila RKU-1
Source: RegPrecise 3
Regulator type: RNA regulatory element
Size: 3 genes in 1 operons
Method: comparative genomics reconstruction; positions are relative to the first gene's start codon

Regulated operons:
Operon btuF-btuC-btuD
  Element: AGCCTCCCTCACCGT... at -230 (score 93)
  btuF (Tpet_0844): Vitamin B12 ABC transporter, B12-binding component BtuF
  btuC (Tpet_0845): Vitamin B12 ABC transporter, permease component BtuC
  btuD (Tpet_0846): Vitamin B12 ABC transporter, ATPase component BtuD

Regulon: Cobalamin regulon
Biological process: Cobalamin biosynthesis
Effector: Adenosylcobalamin
Regulator family: RF00174
Regulog: Cobalamin - Thermotogales
